Reaction: diphosphate (MNXM11) + AMP (MNXM728294) + OPC8-CoA (MNXM730784) = 4 H(+) (MNXM1) + ATP (MNXM3) + CoA (MNXM727276) + (1S,2S)-OPC-8 (MNXM732651)
Mass and charge balanced.
Compounds:
- diphosphate (MNXM11; chebi:33019), HO7P2, charge -3, SMILES [H]OP(=O)([O-])OP(=O)([O-])[O-]
- AMP (MNXM728294; chebi:456215), C10H12N5O7P, charge -2, SMILES NC1=NC=NC2=C1N=CN2[C@@H]1O[C@H](COP(=O)([O-])[O-])[C@@H](O)[C@H]1O
- OPC8-CoA (MNXM730784; keggC:C16327), C39H64N7O18P3S, charge 0, SMILES CC/C=C\C[C@@H]1C(=O)CC[C@@H]1CCCCCCCC(=O)SCCNC(=O)CCNC(=O)[C@H](O)C(C)(C)COP(=O)(O)OP(=O)(O)OC[C@H]1O[C@@H](N2C=NC3=C2N=CN=C3N)[C@H](O)[C@@H]1OP(=O)(O)O
- H(+) (MNXM1; mnx:PROTON), H, charge 1, SMILES [H+]
- ATP (MNXM3; chebi:30616), C10H12N5O13P3, charge -4, SMILES NC1=NC=NC2=C1N=CN2[C@@H]1O[C@H](COP(=O)([O-])OP(=O)([O-])OP(=O)([O-])[O-])[C@@H](O)[C@H]1O
- CoA (MNXM727276; chebi:57287), C21H32N7O16P3S, charge -4, SMILES CC(C)(COP(=O)([O-])OP(=O)([O-])OC[C@H]1O[C@@H](N2C=NC3=C2N=CN=C3N)[C@H](O)[C@@H]1OP(=O)([O-])[O-])[C@@H](O)C(=O)NCCC(=O)NCCS
- (1S,2S)-OPC-8 (MNXM732651; chebi:191855), C18H29O3, charge -1, SMILES CC/C=C\C[C@@H]1C(=O)CC[C@@H]1CCCCCCCC(=O)[O-]

The same reaction in each source database:
- KEGG: ATP + (9S,13S,15Z)-12-Oxo-10,11-dihydrophyto-15-enoate + CoA <=> AMP + Diphosphate + OPC8-CoA
- MetaCyc: (9S,13S,15Z)-12-oxo-10,11-dihydrophyto-15-enoate + coenzyme A + ATP => 3-oxo-2-(cis-2'-pentenyl)-cyclopentane-1-octanoyl-CoA + AMP + diphosphate
- ModelSEED: ATP + CoA + OPC-8:0 = PPi + AMP + H+ + OPC8-CoA

Names: R07887; RXN-10695.x
EC numbers: 6.2.1; 6.2.1.-
Source identifiers: KEGG R07887, MetaCyc RXN-10695, ModelSEED rxn07677, ModelSEED rxn21057
MetaNetX MNXR111470
